Relations between molecules in a Homo sapiens pathway from HumanCyc.
The pairs below are inferred automatically from reactions and complexes. Any citations are for those, not for the pair itself.

- ALAD catalyses a step that precedes the step catalysed by HMBS [PMID 457661, 2875434, 6769048, 7354069, 7354072, 10706561 and 4 more].
- Each of ALAS1, ALAS2 catalyses a step that precedes the step catalysed by ALAD [PMID 457661, 2095458, 11032836].
- HMBS catalyses a step that precedes the step catalysed by UROS [PMID 2875434, 3174619, 3805019, 6769048, 7354069, 7592565 and 2 more].
- 5-ammoniolevulinate is consumed under control of ALAD [PMID 457661, 7354072, 10706561, 11032836, 11032841, 15381398].
- succinyl-CoA(5-) is consumed under control of ALAS1, ALAS2 [PMID 1939222, 2095458, 2263504, 16121195].
- glycine zwitterion is consumed under control of ALAS1, ALAS2 [PMID 1939222, 2095458, 16121195].
- preuroporphyrinogen(8-) is consumed under control of UROS [PMID 3174619, 3805019, 7592565, 11689424].
- porphobilinogen(1-) is consumed under control of HMBS [PMID 2875434, 6769048, 7354069, 12773194].
- 5-ammoniolevulinate is used to produce porphobilinogen(1-) [PMID 7354072, 10706561, 11032836, 11032841, 15381398].
- succinyl-CoA(5-) is used to produce 5-ammoniolevulinate [PMID 1939222, 16121195]; coenzyme A(4-) [PMID 1939222, 2263504, 7592562, 8076640, 9620315, 9765290 and 12 more].
- glycine zwitterion is used to produce 5-ammoniolevulinate [PMID 1939222, 16121195]; coenzyme A(4-) [PMID 931988, 1939222, 2037576, 3705620, 7802672, 8034703 and 6 more].
- preuroporphyrinogen(8-) is used to produce uroporphyrinogen III(8-) [PMID 3174619, 3805019, 7592565].
- porphobilinogen(1-) is used to produce ammonium, preuroporphyrinogen(8-) [PMID 2875434, 7354069, 12773194].
- ALAD controls production of porphobilinogen(1-) [PMID 457661, 7354072, 10706561, 11032836, 11032841, 15381398].
- Each of ALAS1, ALAS2 controls production of 5-ammoniolevulinate [PMID 1939222, 2095458, 16121195]; coenzyme A(4-) [PMID 1939222, 2095458, 2263504, 16121195].
- HMBS controls production of ammonium, preuroporphyrinogen(8-) [PMID 2875434, 6769048, 7354069, 12773194].
- UROS controls production of uroporphyrinogen III(8-) [PMID 3174619, 3805019, 7592565, 11689424].
- succinyl-CoA(5-) reacts with glycine zwitterion [PMID 1939222, 16121195].

Genes (5): ALAD, ALAS1, ALAS2, HMBS, UROS
Small molecules (8): 5-ammoniolevulinate; ammonium; coenzyme A(4-); glycine zwitterion; porphobilinogen(1-); preuroporphyrinogen(8-); succinyl-CoA(5-); uroporphyrinogen III(8-)

Pathway: tetrapyrrole biosynthesis